Reaction: NADP+ + (R)-2-Butanol <-> H+ + NADPH + 2-Butanone (SABIO-RK)

Lactobacillus brevis: alcohol dehydrogenase (NADP+) (EC 1.1.1.2), radh (Q84EX5). Source: Influence of water-miscible organic solvents on kinetics and enantioselectivity of the (R)-specific alcohol dehydrogenase from Lactobacillus brevis (PMID 16892294).
  - 2-Butanone + H+ + NADPH => (R)-2-Butanol + NADP+; pH 7, 30 °C; Keq 0.0112 ± 0.00164 M, Vmax 1.08 ± 0.03, unknown(2-Butanone) 0.24 ± 0.02, concentration(2-Butanone) 0.01 to 0.6 M, Km(2-Butanone) 9e-05 ± 1e-05 M
  - H+ + NADPH + 2-Butanone => (R)-2-Butanol + NADP+; pH 7, 30 °C; Vmax 1.05 ± 0.03, concentration(2-Butanone) 0.01 to 0.6 M, unknown(2-Butanone) 0.31 ± 0.02, Km(2-Butanone) 0.00015 ± 1e-05 M, Keq 0.04122 ± 0.00718 M
  - NADPH + 2-Butanone + H+ => (R)-2-Butanol + NADP+; pH 7, 30 °C; concentration(2-Butanone) 0.01 to 0.6 M, unknown(2-Butanone) 0.32 ± 0.03, Km(2-Butanone) 0.00041 ± 3e-05 M, Keq 0.07036 ± 0.01249 M, Vmax 1.14 ± 0.03
  - H+ + 2-Butanone + NADPH => NADP+ + (R)-2-Butanol; pH 7, 30 °C; unknown(2-Butanone) 0.18 ± 0.15, Km(2-Butanone) 0.00117 ± 7e-05 M, concentration(2-Butanone) 0.01 to 0.6 M, Vmax 1.1 ± 0.02, Keq 0.4647 ± 0.1796 M
  - H+ + NADPH + 2-Butanone => (R)-2-Butanol + NADP+; rate law Michaelis-Menten; pH 7, 30 °C; Vmax 0.96 ± 0.03, Km(2-Butanone) 0.00459 ± 0.00048 M, concentration(2-Butanone) 0.01 to 0.6 M
  - 2-Butanone + NADPH + H+ => (R)-2-Butanol + NADP+; pH 7, 30 °C; Keq 0.02353 ± 0.00757 M, Km(2-Butanone) 0.0001 ± 1e-05 M, unknown(2-Butanone) 0.48 ± 0.03, concentration(2-Butanone) 0.01 to 0.6 M, Vmax 0.84 ± 0.03
  - NADPH + 2-Butanone + H+ => NADP+ + (R)-2-Butanol; pH 7, 30 °C; Vmax 0.8 ± 0.03, concentration(2-Butanone) 0.01 to 0.6 M, unknown(2-Butanone) 0.51 ± 0.03, Km(2-Butanone) 0.00038 ± 4e-05 M, Keq 0.03477 ± 0.00979 M
  - H+ + NADPH + 2-Butanone => (R)-2-Butanol + NADP+; pH 7, 30 °C; Vmax 0.65 ± 0.01, Keq 0.08177 ± 0.0253 M, unknown(2-Butanone) 0.63 ± 0.03, concentration(2-Butanone) 0.01 to 0.6 M, Km(2-Butanone) 0.00062 ± 5e-05 M
  - 2-Butanone + NADPH + H+ => (R)-2-Butanol + NADP+; rate law Michaelis-Menten; pH 7, 30 °C; concentration(2-Butanone) 0.01 to 0.6 M, Km(2-Butanone) 0.00151 ± 0.00018 M, Vmax 0.46 ± 0.01
Pyrococcus furiosus: alcohol dehydrogenase (EC 1.1.1.1), adhA (O73949). Source: Genetic and biochemical characterization of a short-chain alcohol dehydrogenase from the hyperthermophilic archaeon Pyrococcus furiosus (PMID 11358525).
  - (R)-2-Butanol + NADP+ => H+ + 2-Butanone + NADPH